Regulator: SNS-314 Mesylate
Type: chemical
Organism: Homo sapiens
Identifier: CID:24995523

Targets:
1. SNS-314 Mesylate (chemical) down-regulates AURKA by chemical inhibition. Other
2. SNS-314 Mesylate (chemical) down-regulates AURKB by chemical inhibition. Other
3. SNS-314 Mesylate (chemical) down-regulates AURKC by chemical inhibition. Other